A KEGG reference pathway (all organisms)

[Orthologs on the map]
- membrane cofactor protein (CD46, MCP, K04007): human CD46
- CD80 antigen (CD80, K05412): human CD80
- CD86 antigen (CD86, K05413): human CD86
- coxsackievirus and adenovirus receptor (CXADR, CAR, K06788): human CXADR
- Mastadenovirus fiber protein (L5, K19262)
- Adenoviridae hexon protein (L3, K21076)
- Adenoviridae DNA polymerase (POL, K21923) [EC 2.7.7.7]
- Adenoviridae penton base protein (L2, K25066)
- Mastadenovirus pre-hexon-linking protein IIIa (L1, K26001)
- Adenoviridae pre-hexon-linking protein VIII (L4, K26002)
- Mastadenovirus hexon-interlacing protein (IX, K26003)
- Mastadenovirus pre-protein VI (L3, K26004)
- Mastadenovirus core-capsid bridging protein (L2, K26007)
- Mastadenovirus pre-core protein X (L2, K26008)
- Mastadenovirus pre-histone-like nucleoprotein (L2, K26009)
- Mastadenovirus packaging protein 1 (IVa2, K26010)
- Mastadenovirus preterminal protein (PTP, K26011)
- Adenoviridae endopeptidase (L3, K26012) [EC 3.4.22.39]
- Mastadenovirus packaging protein 3 (L1, K26013)

Name of this pathway: Virion - Adenovirus
KEGG reference pathway map03267
Class: Genetic Information Processing > Information processing in viruses

[Cross-references]
- PDB: 6CGV 3IZO 2OBE 6B1T 1QIU 1X9P

[References]
- Kundhavai Natchiar S et al. Revised Crystal Structure of Human Adenovirus Reveals the Limits on Protein IX Quasi-Equivalence and on Analyzing Large Macromolecular Complexes. J Mol Biol 430:4132-4141 (2018) doi:10.1016/j.jmb.2018.08.011
- Dai X et al. Atomic Structures of Minor Proteins VI and VII in Human Adenovirus. J Virol 91:e00850-17 (2017) doi:10.1128/JVI.00850-17
- Rafie K et al. The structure of enteric human adenovirus 41-A leading cause of diarrhea in children. Sci Adv 7:eabe0974 (2021) doi:10.1126/sciadv.abe0974
- Reddy VS et al. Refined Capsid Structure of Human Adenovirus D26 at 3.4 A Resolution. Viruses 14:414 (2022) doi:10.3390/v14020414
- Zubieta C et al. The structure of the human adenovirus 2 penton. Mol Cell 17:121-35 (2005) doi:10.1016/j.molcel.2004.11.041
- van Raaij MJ et al. A triple beta-spiral in the adenovirus fibre shaft reveals a new structural motif for a fibrous protein. Nature 401:935-8 (1999) doi:10.1038/44880
- PubMed ids linked to this entry: 10553913, 15629723, 28978703, 30121295, 35216007, 33523995
